ZAR1 (Homo sapiens): relations recorded in Comparative Toxicogenomics Database

ZAR1 is affected by benzo[a]pyrene [PMID 27901495]; methotrexate [PMID 24449571]; silicon dioxide [PMID 25895662]; titanium dioxide [PMID 34973136]; valproic acid [PMID 29154799].